Nitrogen metabolism in Escherichia coli
Subsystem of Kim2021 - Development of a Genome-Scale Metabolic Model and Phenome Analysis of the Probiotic Escherichia coli Strain Nissle 1917 (BioModels BIOMD0000001062), a genome-scale metabolic model of Escherichia coli. It holds 7 reactions and 9 genes.
The model assigns no subsystems; reactions are grouped by the KEGG pathway of their KEGG reaction, so a group may be only a fragment of its pathway.

1. HCO3 equilibration reaction (HCO3E), EC 4.2.1.1
   CO2 + H2O <-> Bicarbonate + H+  (cytosol)
   Genes: can [ECOLIN_RS00700]
   Rhea 10749, 10748; KEGG R10092, R00132; MetaNetX MNXR100482

2. Nitrite Reductase (NADH) (NTRIR2x), EC 1.7.1.4, 1.7.1.15
   Nitrite + 5 H+ + 3 NADH -> 2 H2O + 3 NAD+ + Ammonium  (cytosol)
   Genes: nirD [ECOLIN_RS19275] and nirB [ECOLIN_RS19270]
   Rhea 24629, 24628; KEGG R00787; MetaNetX MNXR102062

3. NADH:flavorubredoxin oxidoreductase (NHFRBO), EC 1.7.1.14
   H+ + NADH + 2 Nitric oxide -> Nitrous oxide + H2O + NAD+  (cytosol)
   Genes: norW [ECOLIN_RS15150] and norV [ECOLIN_RS15120]
   Rhea 29610, 29609; KEGG R02492; MetaNetX MNXR101954

4. Carbamate deaminase (CBMD), EC 4.2.1.104, 3.5.1.110
   Carbamate + 2 H+ -> CO2 + Ammonium  (cytosol)
   Genes: none (spontaneous)
   Rhea 15652, 15651; KEGG R07316; MetaNetX MNXR96481

5. Glutamate dehydrogenase (NADP) (GLUDy), EC 1.4.1.13, 1.4.1.3, 1.4.1.4
   L-Glutamate + H2O + NADP+ <-> 2-Oxoglutarate + H+ + NADPH + Ammonium  (cytosol)
   Genes: gdhA [ECOLIN_RS09810] or (gltD [ECOLIN_RS18480] and gltB [ECOLIN_RS18475])
   Rhea 11613, 11614; KEGG R00248; MetaNetX MNXR100086

6. Glutamate synthase (NADPH) (GLUSy), EC 1.4.1.13
   2-Oxoglutarate + L-Glutamine + H+ + NADPH -> 2 L-Glutamate + NADP+  (cytosol)
   Genes: gltD [ECOLIN_RS18480] and gltB [ECOLIN_RS18475]
   Rhea 15503, 15501; KEGG R00114; MetaNetX MNXR100291

7. Glutamine synthetase (GLNS), EC 6.3.1.2
   ATP + L-Glutamate + Ammonium -> ADP + L-Glutamine + H+ + Phosphate  (cytosol)
   Genes: glnA [ECOLIN_RS22305]
   Rhea 16172, 16171; KEGG R00253; MetaNetX MNXR100024